Pathway: 1-deoxy-D-xylulose 5-phosphate biosynthesis
Organism: Paraburkholderia xenovorans (strain LB400)

Class: Metabolic intermediate biosynthesis

Sub-pathway: 1-deoxy-D-xylulose 5-phosphate from D-glyceraldehyde 3-phosphate and pyruvate
Step 1 of 1: 1-deoxy-D-xylulose-5-phosphate synthase, gene dxs (Bxeno_B0200), UniProt Q13RX1, EC 2.2.1.7
  D-glyceraldehyde 3-phosphate + pyruvate + H(+) = 1-deoxy-D-xylulose 5-phosphate + CO2 [RHEA:12605]
  Cofactors: Mg(2+), thiamine diphosphate
  Function: Catalyzes the acyloin condensation reaction between C atoms 2 and 3 of pyruvate and glyceraldehyde 3-phosphate to yield 1-deoxy-D-xylulose-5-phosphate (DXP).
  Evidence for the pathway: by sequence model
